BTF3P11 (Homo sapiens): relations recorded in Comparative Toxicogenomics Database

BTF3P11 is affected by 2,3,7,8-tetrachlorodibenzodioxine [PMID 21296121]; benzo[a]pyrene [PMID 27901495]; disodium selenite [PMID 18175754]; valproic acid [PMID 29154799].